Regulation of cilium movement enabled by ccdc57 Drer
GO-CAM causal activity model. Organism: Danio rerio.
Gene products: ccdc57

Activities:
1. activity of ccdc57 [mutant phenotype: PMID 36669737]
   is causally upstream of or within regulation of cilium movement [mutant phenotype: PMID 36669737]